# hsa-miR-5585-5p

Organism: Homo sapiens
Source: miRTarBase
Content: experimentally tested microRNA to target interactions; genes are those of the organism named

Weak evidence from HITS-CLIP, PMID 19536157 (1):
- ENTHD1 (ENTH domain containing 1)

Weak evidence from HITS-CLIP, PMID 23313552 (3):
ITGA5, OLA1, SKIL

Weak evidence from HITS-CLIP, PMID 23824327 (7):
- SRPX2 (sushi repeat containing protein X-linked 2)
- REEP3 (receptor accessory protein 3)
- ZNF431 (zinc finger protein 431)
- PDE3A (phosphodiesterase 3A)
- HS3ST3B1 (heparan sulfate-glucosamine 3-sulfotransferase 3B1)
- JAZF1 (JAZF zinc finger 1)
- RNF24 (ring finger protein 24)

Weak evidence from HITS-CLIP, PMID 27418678 (1):
- LDHA (lactate dehydrogenase A)

Weak evidence from PAR-CLIP, PMID 20371350 (6):
BBX, HIPK1, HNRNPA0, IER5, PM20D2, SPRTN

Weak evidence from PAR-CLIP, PMID 21572407 (9):
- BAG4 (BAG cochaperone 4)
- CD2AP (CD2 associated protein)
- CDK1 (cyclin dependent kinase 1)
- MFAP3 (microfibril associated protein 3)
- MIER3 (MIER family member 3)
- PAG1 (phosphoprotein membrane anchor with glycosphingolipid microdomains 1)
- PPP6R3 (protein phosphatase 6 regulatory subunit 3)
- SGO1 (shugoshin 1)
- TNPO1 (transportin 1)

Weak evidence from PAR-CLIP, PMID 22012620 (5):
- HECW1 (HECT, C2 and WW domain containing E3 ubiquitin protein ligase 1)
- DNAJC21 (DnaJ heat shock protein family (Hsp40) member C21)
- DBN1 (drebrin 1)
- NHSL2 (NHS like 2)
- ARL13B (ARF like GTPase 13B)

Weak evidence from PAR-CLIP, PMID 22100165 (8):
- CREBZF (CREB/ATF bZIP transcription factor)
- F5 (coagulation factor V)
- MFSD8 (major facilitator superfamily domain containing 8)
- OR2D2 (olfactory receptor family 2 subfamily D member 2)
- RIMOC1 (RAB7A interacting MON1-CCZ1 complex subunit 1)
- TRIQK (triple QxxK/R motif containing)
- ZFAND4 (zinc finger AN1-type containing 4)
- ZNF99 (zinc finger protein 99)

Weak evidence from PAR-CLIP, PMID 22291592 (3):
AKR1B10, MTR, XBP1P1

Weak evidence from PAR-CLIP, PMID 23446348 (5):
DDX3X, HNRNPF, STMN1, USP46, ZNF850

Weak evidence from PAR-CLIP, PMID 23592263 (7):
CCNT1 CNOT6L COASY HNRNPA1 LRRC58 SPRED1 YARS1

Weak evidence from PAR-CLIP, PMID 24398324 (2):
MED13, ZNF622

Weak evidence from PAR-CLIP, PMID 26701625 (2):
IER2 SART3

Weak evidence from PAR-CLIP, PMID 27292025 (4):
AMD1, CLDN12, FOXK2, HOOK3
